Rarb: innate immunity interactions
Curated in InnateDB. Organism: Mus musculus.

Rarb interacts with Rorc (transcriptional regulation; Rorc dna). chromatin immunoprecipitation assay, embryo, PMID 24670648
Rarg interacts with Rarb (physical association; Rarb dna). chromatin immunoprecipitation assay, embryo, PMID 25251699